Aire (MGI:MGI:1338803)
Organism: Mus musculus
Type: Gene Ontology causal activity model

Annotated activities:
- Aire acts causally upstream of or within humoral immune response [mutant phenotype: PMID 11854172]
- Aire acts causally upstream of or within positive regulation of transcription by RNA polymerase II (input Tff3) [direct assay, mutant phenotype: PMID 17599412]
- Aire acts causally upstream of or within positive regulation of transcription by RNA polymerase II (input Mup1) [direct assay, mutant phenotype: PMID 17599412]
- Aire acts causally upstream of or within positive regulation of transcription by RNA polymerase II (input Ins2) [direct assay, mutant phenotype: PMID 17599412]
- Aire acts causally upstream of or within negative thymic T cell selection (occurs in medullary thymic epithelial cell) [genetic interaction: PMID 23382543]
- Aire acts causally upstream of or within positive regulation of transcription by RNA polymerase II (input Mucl2) [direct assay, mutant phenotype: PMID 17599412]
Other statements:
- Aire (located in cytoplasm (part of collecting duct)) [direct assay: PMID 11156688]
- Aire (located in cytoplasm (part of fibroblast)) [direct assay: PMID 11156688]
- Aire (located in cytoplasm (part of ovary)) [direct assay: PMID 11156688]
- Aire (located in intracellular anatomical structure (part of thymus medullary core; part of epithelial cell)) [direct assay: PMID 17599412]
- Aire (located in nucleus (part of adrenal gland zona glomerulosa)) [direct assay: PMID 11156688]
- Aire (located in nucleus (part of adrenal medulla; part of chromaffin cell)) [direct assay: PMID 11156688]
- Aire (located in nucleus (part of blood; part of lymphocyte)) [direct assay: PMID 11156688]
- Aire (located in nucleus (part of blood; part of monocyte)) [direct assay: PMID 11156688]
- Aire (located in nucleus (part of blood; part of neutrophil)) [direct assay: PMID 11156688]
- Aire (located in nucleus (part of cerebellar granule cell; part of cerebellum)) [direct assay: PMID 11156688]
- Aire (located in nucleus (part of cerebellar granule cell; part of cerebellum)) [direct assay: PMID 11854172]
- Aire (located in nucleus (part of cerebellum; part of Purkinje cell)) [direct assay: PMID 11156688]
- Aire (located in nucleus (part of cerebellum; part of Purkinje cell)) [direct assay: PMID 11854172]
- Aire (located in nucleus (part of corpus striatum)) [direct assay: PMID 11156688]
- Aire (located in nucleus (part of dorsal root ganglion)) [direct assay: PMID 11156688]
- Aire (located in nucleus (part of epithelial cell; part of bladder)) [direct assay: PMID 11156688]
- Aire (located in nucleus (part of epithelial cell; part of distal convoluted tubule)) [direct assay: PMID 11156688]
- Aire (located in nucleus (part of epithelial cell; part of hassall's corpuscle)) [direct assay: PMID 11854172]
- Aire (located in nucleus (part of epithelial cell; part of thymus medullary core)) [direct assay: PMID 11156688]
- Aire (located in nucleus (part of granulocyte; part of spleen red pulp)) [direct assay: PMID 11156688]
- Aire (located in nucleus (part of hepatocyte; part of liver)) [direct assay: PMID 11156688]
- Aire (located in nucleus (part of hepatocyte; part of liver)) [direct assay: PMID 11854172]
- Aire (located in nucleus (part of lymph node; part of lymphocyte)) [direct assay: PMID 11156688]
- Aire (located in nucleus (part of megakaryocyte; part of bone marrow)) [direct assay: PMID 11156688]
- Aire (located in nucleus (part of ovary; part of oocyte)) [direct assay: PMID 11156688]
- Aire (located in nucleus (part of renal proximal tubule; part of epithelial cell)) [direct assay: PMID 11156688]
- Aire (located in nucleus (part of spleen red pulp; part of lymphocyte)) [direct assay: PMID 11156688]
- Aire (located in nucleus (part of splenic red pulp macrophage; part of spleen red pulp)) [direct assay: PMID 11156688]
- Aire (located in nucleus (part of testis; part of spermatid)) [direct assay: PMID 11156688]
- Aire (located in nucleus (part of testis; part of spermatocyte)) [direct assay: PMID 11156688]
- Aire (located in nucleus (part of thymus medullary core; part of epithelial cell)) [direct assay: PMID 11854172]